CTP biosynthesis via salvage pathway in Staphylococcus aureus (strain Mu50 / ATCC 700699)

Class: Pyrimidine metabolism

Sub-pathway: CTP from cytidine
Step 1 of 3: Uridine kinase, gene udk (SAV1611), UniProt P67410, EC 2.7.1.48
  uridine + ATP = UMP + ADP + H(+) [RHEA:16825]
  cytidine + ATP = CMP + ADP + H(+) [RHEA:24674]
  Location: Cytoplasm
  Evidence for the pathway: by sequence model
